Automatic matches of the figure's words to Homo sapiens gene names (unchecked): ACAT1, DHCR24, DHCR7, CYP7A1
Automatic matches of the figure's words to Mus musculus gene names (unchecked): Acat1, Dhcr24, Dhcr7, Cyp7a1, ba

Caption: Cholesterol is synthesized from acetyl-CoA in the mevalonate pathway in the ER. Sequential conversion of acetyl-CoA into farnesyl pyrophosphate (Farnesyl PP) branches the pathway into cholesterol synthesis from squalene or the generation of ubiquinone, dolichols, heme A or isoprenoids, which are involved in the modification of proteins via farnesylation or geranylgeranylation. Squalene metabolism into lanosterol ensures cholesterol synthesis through both the Block and Kandutsch-Russell pathways from desmosterol or 7-dehydrocholesterol mediated by DHCR24 and DHCR7, respectively. Once synthesized, cholesterol can be esterified by ACAT, metabolized into BAs, predominantly through the classic pathway catalyzed by CYP7A1 or exported out of cells via cholesterol pumps present in plasma membrane, such as ABC1. The rate-limiting step in the cholesterol synthesis is the conversion of HMG-CoA into mevalonate catalyzed by HMGCR, which is inhibited by statins. Inhibition of squalene synthase or squalene epoxidase ensures a more specific approach to block cholesterol synthesis with minor effects in the levels of farnesyl PP and hence isoprenylation of proteins.
Paper: MITOCHONDRIAL CHOLESTEROL AND CANCER. Carmen Garcia-Ruiz, et al. Semin Cancer Biol. ;73:76-85. PMC7882000, F1
Pathway figure: De novo synthesis and regulation of cholesterol
